MIR98 (microRNA 98)
Signalling relations curated in SPIKE. Organism: Homo sapiens.

- Downstream: MIR98 inhibits (-) HMGA2. quantitative RT-PCR [Hebert 2007, PMID 17222355]
- Downstream: MIR98 inhibits (-) TUSC2 by mrna stability [Du 2009, PMID 19671678]